Regulon: NorR regulon
Organism: Escherichia coli str. K-12 substr. MG1655
Source: RegPrecise 3
Regulator type: Transcription factor
Regulation mode: activator (repressor)
Size: 3 genes in 2 operons
Method: comparative genomics reconstruction; positions are relative to the first gene's start codon
Biological process: Nitrosative stress response
Effector: Nitric oxide
Regulator family: Fis
Regulator locus tag: b2709
Regulog: NorR - Enterobacteriales

Regulated operons:
- norV-norW. Sites: CACTGTCAATTTGACTATA at -178 (score 5.7); TATTGTCATATCGACCATT at -157 (score 4.7); GATAGTCATTTTGACTACT at -133 (score 4.9). Genes: norV (b2710): Anaerobic nitric oxide reductase flavorubredoxin; norW (b2711): Nitric oxide reductase FlRd-NAD(+) reductase (EC 1.18.1.-).
- norR. Sites: AGTAGTCAAAATGACTATC at -72 (score 5); AATGGTCGATATGACAATA at -48 (score 5.5); TATAGTCAAATTGACAGTG at -27 (score 5.1). Genes: norR (b2709): anaerobic nitric oxide reductase transcription regulator, Fis family.
